EC 3.1.3.2: acid phosphatase (BRENDA) (part 14 of 16)

Protein in Moraxella catarrhalis: mapA (A9XDF5), mapA (A9XED1), mapA (A9XED2), mapA (A9XED3), mapA (A9XED4) [Hoopman 2008]
Substrates and products in Moraxella catarrhalis: 4-nitrophenyl phosphate + H2O -> 4-nitrophenol + phosphate [Hoopman 2008]; p-nitrophenyl phosphate + H2O -> p-nitrophenol + phosphate [Hoopman 2008]; phenolphthalein diphosphate + H2O -> ? + phosphate [Hoopman 2008]
Localisation in Moraxella catarrhalis: membrane (the MapA protein is shown to be localized to the outer membrane and is not detected either in the soluble cytoplasmic fraction from disrupted Moraxella catarrhalis cells or in the spent culture supernatant fluid from Moraxella catarrhalis) [Hoopman 2008]; outer membrane [Hoopman 2008]
Variants in Moraxella catarrhalis: H110A (mutant protein shows enzyme activity) [Hoopman 2008]; H233A (site-directed mutagenesis of a critical histidine residue (H233A) in the predicted active site of the acid phosphatase domain in MapA eliminates acid phosphatase activity in the recombinant MapA protein) [Hoopman 2008]; H233A (active site residue, no enzyme activity) [Hoopman 2008]; inactivation of the mapA gene reduces the acid phosphatase activity expressed by this organism, and this mutation could be complemented in trans with the wild-type mapA gene [Hoopman 2008]; the central region of the MapA protein shows similarity to passenger domains of other autotransporter proteins, whereas the C-terminal portion of MapA resembles the translocation domain of conventional autotransporters. Use of the predicted MapA translocation domain in a fusion construct with the passenger domain from another predicted Moraxella catarrhalis autotransporter confirms the translocation ability of this MapA domain [Hoopman 2008]
Molecular weight in Moraxella catarrhalis: 103000 Da (calculated from cDNA) [Hoopman 2008]
pH optimum in Moraxella catarrhalis: 6 (assay at) [Hoopman 2008]
Temperature optimum in Moraxella catarrhalis: 37 °C (assay at) [Hoopman 2008]
Cloning in Moraxella catarrhalis: expressed in Escherichia coli [Hoopman 2008]; expressed in Escherichia coli DH5alpha [Hoopman 2008]
Names used in Moraxella catarrhalis: acid phosphatase A [Hoopman 2008]; acid phosphatase MapA (autotransporter with acid phosphatase activity) [Hoopman 2008]; mAPA [Hoopman 2008]

Protein in Cullen corylifolium: studied in [Singh 2011a]
Substrates and products in Cullen corylifolium: 4-nitrophenyl phosphate + H2O -> 4-nitrophenol + phosphate [Singh 2011a]; ATP + H2O -> ADP + phosphate [Singh 2011a]; D-glucose 6-phosphate + H2O -> D-glucose + phosphate [Singh 2011a]
Inhibitors (-) in Cullen corylifolium: CuSO4 (inhibits enzymatic activity) [Singh 2011a]; NaF (inhibits enzymatic activity) [Singh 2011a]; Sodium molybdate (inhibits enzymatic activity) [Singh 2011a]
KM in Cullen corylifolium: 0.775 mM for 4-nitrophenyl phosphate (pH 5.5, 37°C) [Singh 2011a]
Specific activity in Cullen corylifolium: 264200 µmol/min/mg (purified enzyme, pH 5.5, 37°C) [Singh 2011a]
Source tissue in Cullen corylifolium: cotyledon [Singh 2011a]; embryonic axis [Singh 2011a]
Molecular weight in Cullen corylifolium: 28000 Da (two spots detected in two-dimensional gel electrophoresis followed by western blot analysis) [Singh 2011a]; 30000 Da (two spots detected in two-dimensional gel electrophoresis followed by western blot analysis) [Singh 2011a]
pH optimum in Cullen corylifolium: 5.5 [Singh 2011a]
pH range in Cullen corylifolium: 4-5.5 [Singh 2011a]
Temperature optimum in Cullen corylifolium: 37 °C (assay at) [Singh 2011a]; 50 °C (optimal temperature) [Singh 2011a]
Purification in Cullen corylifolium: (NH4)2SO4 precipitation, DEAE cellulose separation and gel filtration [Singh 2011a]
Names used in Cullen corylifolium: acid phosphatase [Singh 2011a]

Protein in Metarhizium anisopliae: studied in [Zhang 2017]
Substrates and products in Metarhizium anisopliae: O-phospho-L-tyrosine + H2O -> L-tyrosine + phosphate [Zhang 2017]; trans-Golgi p230 + H2O -> ? + phosphate [Zhang 2017]
Metals and ions in Metarhizium anisopliae: Ba2+ (activates) [Zhang 2017]; Ca2+ (activates) [Zhang 2017]; Co2+ (activates) [Zhang 2017]; Mg2+ (activates) [Zhang 2017]; Mn2+ (activates) [Zhang 2017]
Inhibitors (-) in Metarhizium anisopliae: 2-mercaptoethanol [Zhang 2017]; Cu2+ [Zhang 2017]; dithiothreitol [Zhang 2017]; fluoride [Zhang 2017]; N-ethylmaleimide [Zhang 2017]; Zn2+ [Zhang 2017]
Subunits in Metarhizium anisopliae: x * 85000, calculated from amino acid sequence [Zhang 2017]
pH optimum in Metarhizium anisopliae: 6.5 [Zhang 2017]
Temperature optimum in Metarhizium anisopliae: 70 °C [Zhang 2017]
pI in Metarhizium anisopliae: 6.2 (calculated from amino acid sequence) [Zhang 2017]
Cloning in Metarhizium anisopliae: expressed in Pichia pastoris [Zhang 2017]

Protein in Allium sativum: studied in [Yenigün 2003]
Substrates and products in Allium sativum: 4-nitrophenyl phosphate + H2O -> 4-nitrophenol + phosphate [Yenigün 2003]; no activity with D-glucose 6-phosphate, O-phosphorylethanolamine, tetrasodium diphosphate decahydrate, diammonium phosphate, disodium phosphate [Yenigün 2003]
Metals and ions in Allium sativum: Ca2+ (1 mM, activation to 165% of control) [Yenigün 2003]; K+ (1 mM, activation to 215% of control) [Yenigün 2003]; Na+ (1 mM, activation to 163% of control) [Yenigün 2003]
Inhibitors (-) in Allium sativum: Cu2+ (1 mM, 34% inhibition) [Yenigün 2003]; Mn2+ (1 mM, 34% inhibition) [Yenigün 2003]; Mo2+ (1 mM, 60% inhibition) [Yenigün 2003]
KM in Allium sativum: 21.27 mM for 4-nitrophenyl phosphate [Yenigün 2003]
Specific activity in Allium sativum: 168 µmol/min/mg [Yenigün 2003]
Source tissue in Allium sativum: seedling [Yenigün 2003]
pH optimum in Allium sativum: 5.7 [Yenigün 2003]
pH range in Allium sativum: 5-8 (pH 5.0: about 35% of maximal activity, pH 8.0: about 80% of maximal activity) [Yenigün 2003]
Temperature optimum in Allium sativum: 50 °C [Yenigün 2003]
Temperature range in Allium sativum: 20-70 °C (about 60% of maximal activity at 20°C and at 70°C) [Yenigün 2003]
Thermal stability in Allium sativum: 60 °C (15 min, stable) [Yenigün 2003]
Purification in Allium sativum: partial [Yenigün 2003]

Protein in Aspergillus ficuum: studied in [Zhang 2010]
Substrates and products in Aspergillus ficuum: 2-glycerophosphate + H2O -> glycerate + phosphate (127% of the activity with myo-inositol hexakisphosphate) [Zhang 2010]; 4-nitrophenyl phosphate + H2O -> 4-nitrophenol + phosphate (254% of the activity with myo-inositol hexakisphosphate) [Zhang 2010]; ADP + H2O -> ? + phosphate (177% of the activity with myo-inositol hexakisphosphate) [Zhang 2010]; AMP + H2O -> adenosine + phosphate (173% of the activity with myo-inositol hexakisphosphate) [Zhang 2010]; ATP + H2O -> ? + phosphate (256% of the activity with myo-inositol hexakisphosphate) [Zhang 2010]; D-fructose 6-phosphate + H2O -> D-fructose + phosphate (228% of the activity with myo-inositol hexakisphosphate) [Zhang 2010]; D-glucose 6-phosphate + H2O -> D-glucose + phosphate (190% of the activity with myo-inositol hexakisphosphate) [Zhang 2010]; myo-inositol hexakisphosphate + H2O -> 1D-myo-inositol 1,2,4,5,6-pentakisphosphate + 1D-myo-inositol-1,2,5,6 tetrakisphosphate + phosphate (sodium salt) [Zhang 2010]
Metals and ions in Aspergillus ficuum: no effect: Ca2+, Mg2+, Mn2+, Zn2+ [Zhang 2010]
Activators (+) in Aspergillus ficuum: EDTA (slight stimulation) [Zhang 2010]
Specific activity in Aspergillus ficuum: 150 µmol/min/mg (37°C, pH 2.5) [Zhang 2010]
Subunits in Aspergillus ficuum: monomer (1 * 65500, SDS-PAGE) [Zhang 2010]
Molecular weight in Aspergillus ficuum: 65500 Da (gel filtration) [Zhang 2010]
pH optimum in Aspergillus ficuum: 1.3 [Zhang 2010]
Temperature optimum in Aspergillus ficuum: 67 °C [Zhang 2010]
Thermal stability in Aspergillus ficuum: 70 °C (20 min, no loss of activity) [Zhang 2010]
Stability in Aspergillus ficuum: enzyme shows strong resistance toward pepsin and trypsin [Zhang 2010]

Protein in Vigna mungo: studied in [Asaduzzaman 2011]
Substrates and products in Vigna mungo: 4-nitrophenyl phosphate + H2O -> 4-nitrophenol + phosphate [Asaduzzaman 2011]; D-glucose 1-phosphate + H2O -> D-glucose + phosphate [Asaduzzaman 2011]; phenyl phosphate + H2O -> phenol + phosphate [Asaduzzaman 2011]
Metals and ions in Vigna mungo: Ba2+ (enzyme is activated) [Asaduzzaman 2011]; Cu2+ (enzyme is activated) [Asaduzzaman 2011]; K+ (enzyme is activated) [Asaduzzaman 2011]; Mg2+ (inhibitory effect) [Asaduzzaman 2011]; Zn2+ (inhibitory effect) [Asaduzzaman 2011]
Inhibitors (-) in Vigna mungo: EDTA [Asaduzzaman 2011]
KM in Vigna mungo: 0.49 mM for 4-nitrophenyl phosphate (pH 5.0, 37°C) [Asaduzzaman 2011]
Source tissue in Vigna mungo: seedling [Asaduzzaman 2011]
Molecular weight in Vigna mungo: 25000 Da (SDS-PAGE) [Asaduzzaman 2011]
pH optimum in Vigna mungo: 5 [Asaduzzaman 2011]
Temperature optimum in Vigna mungo: 37 °C (assay at) [Asaduzzaman 2011]; 55 °C (optimal temperature) [Asaduzzaman 2011]
Purification in Vigna mungo: using gel filtration of a germinating black gram seedling crude extract on sephadex G-75 followed by ion exchange chromatography on DEAE cellulose [Asaduzzaman 2011]
Names used in Vigna mungo: acid phosphatase [Asaduzzaman 2011]

Protein in Schizophyllum commune: B3EWC6 [Zhang 2013]
Substrates and products in Schizophyllum commune: 4-nitrophenyl phosphate -> 4-nitrophenol + phosphate [Zhang 2013]; no activity towards substrates sodium phytate, ATP, ADP, AMP, glucose 6-phosphate, fructose 6-phosphate, and beta-glycerophosphate [Zhang 2013]
Metals and ions in Schizophyllum commune: Ca2+ (0.5 mM, 116% of initial activiy) [Zhang 2013]; Co2+ (0.5 mM, 125% of initial activiy) [Zhang 2013]; Mg2+ (0.5 mM, 117% of initial activiy) [Zhang 2013]
Inhibitors (-) in Schizophyllum commune: Al3+ (0.5 mM, 19% residual activity) [Zhang 2013]; F- (0.5 mM, 45% residual activity) [Zhang 2013]; Fe3+ (0.5 mM, 42.5% residual activity) [Zhang 2013]; not inhibitory: EDTA [Zhang 2013]
KM in Schizophyllum commune: 0.248 mM for 4-nitrophenyl phosphate (pH 4.6, 37°C) [Zhang 2013]
Subunits in Schizophyllum commune: monomer (1 * 72500, SDS-PAGE) [Zhang 2013]
Molecular weight in Schizophyllum commune: 72500 Da (gel filtration) [Zhang 2013]
pH optimum in Schizophyllum commune: 4.6 [Zhang 2013]
pH range in Schizophyllum commune: 4.6-5.6 [Zhang 2013]
Temperature optimum in Schizophyllum commune: 50 °C [Zhang 2013]
pH stability in Schizophyllum commune: 4-8 [Zhang 2013]
Thermal stability in Schizophyllum commune: 20-40 °C [Zhang 2013]

Protein in Lactuca sativa: studied in [Nawel 2018]
Substrates and products in Lactuca sativa: 4-nitrophenyl phosphate + H2O -> 4-nitrophenol + phosphate [Nawel 2018]
Metals and ions in Lactuca sativa: Ca2+ (106.7% activity at 1 mM) [Nawel 2018]; Mg2+ (114.2% activity at 5 mM) [Nawel 2018]
Activators (+) in Lactuca sativa: EDTA (112.1% activity at 1 mM) [Nawel 2018]; KCl (136.2% activity at 400 mM) [Nawel 2018]; NaCl (124% activity at 400 mM) [Nawel 2018]
Inhibitors (-) in Lactuca sativa: Ammonium molybdate (22% residual activity at 0.02 mM) [Nawel 2018]; Cu2+ (49.5% residual activity at 5mM) [Nawel 2018]; phosphate (49.8% residual activity at 20 mM) [Nawel 2018]; SDS (32.8% residual activity at 2 mM) [Nawel 2018]; Zn2+ (42.6% residual activity at 5 mM) [Nawel 2018]
KM in Lactuca sativa: 0.83 mM for 4-nitrophenyl phosphate (at pH 5.0 and 37°C) [Nawel 2018]
Source tissue in Lactuca sativa: cotyledon [Nawel 2018]; hypocotyl [Nawel 2018]; seedling [Nawel 2018]
pH optimum in Lactuca sativa: 5-5.6 [Nawel 2018]
Temperature optimum in Lactuca sativa: 60 °C [Nawel 2018]

Protein in Heterostelium pallidum: studied in [Horgen 1974]
Substrates and products in Heterostelium pallidum: 2-glycerophosphate + H2O -> glycerol + phosphate [Horgen 1974]; 3'-AMP + H2O -> adenosine + phosphate [Horgen 1974]; 5'-AMP + H2O -> adenosine + phosphate [Horgen 1974]; alpha-glycerophosphate + H2O -> glycerol + phosphate [Horgen 1974]; ATP + H2O -> ADP + phosphate [Horgen 1974]; D-fructose 1,6-diphosphate + H2O -> ? [Horgen 1974]; D-fructose 6-phosphate + H2O -> D-fructose + phosphate [Horgen 1974]; diphosphate + H2O -> 2 phosphate [Horgen 1974]; Glucose 6-phosphate + H2O -> Glucose + phosphate [Horgen 1974]; p-nitrophenyl phosphate + H2O -> p-nitrophenol + phosphate [Horgen 1974]; UTP + 2 H2O -> UMP + 2 phosphate [Horgen 1974]
KM in Heterostelium pallidum: 0.025 mM for p-nitrophenyl phosphate [Horgen 1974]
Molecular weight in Heterostelium pallidum: 150000 Da (gel filtration) [Horgen 1974]; 160000 Da (density gradient centrifugation) [Horgen 1974]
pH optimum in Heterostelium pallidum: 3.5 [Horgen 1974]
Storage in Heterostelium pallidum: 4°C, pH 7.4, 30 days, stable [Horgen 1974]

Protein in Cucumis sativus: studied in [Tabaldi 2006]
Substrates and products in Cucumis sativus: ATP + H2O -> ADP + phosphate [Tabaldi 2006]; beta-glycerol phosphate + H2O -> glycerol + phosphate [Tabaldi 2006]; diphosphate + H2O -> 2 phosphate [Tabaldi 2006]
Metals and ions in Cucumis sativus: Mn2+, Na+ and Cd2+ do not significantly alter the enzyme activity [Tabaldi 2006]
Inhibitors (-) in Cucumis sativus: Hg2+ (mixed inhibition) [Tabaldi 2006]; K+ (inhibitory at 10 mM) [Tabaldi 2006]; not inhibited by Pb [Tabaldi 2006]; Zn2+ (competitive inhibition) [Tabaldi 2006]
IC50 in Cucumis sativus: 0.02 mM for Hg2+ (with ATP as substrate, in 3.5 mM sodium azide, 2.5 mM calcium chloride, 100 mM citrate buffer, pH 5.5, at 35°C) [Tabaldi 2006]; 0.035 mM for Zn2+ (with diphosphate as substrate, in 3.5 mM sodium azide, 2.5 mM calcium chloride, 100 mM citrate buffer, pH 5.5, at 35°C) [Tabaldi 2006]; 0.056 mM for Zn2+ (with ATP as substrate, in 3.5 mM sodium azide, 2.5 mM calcium chloride, 100 mM citrate buffer, pH 5.5, at 35°C) [Tabaldi 2006]; 0.15 mM for Hg2+ (with beta-glycerol phosphate as substrate, in 3.5 mM sodium azide, 2.5 mM calcium chloride, 100 mM citrate buffer, pH 5.5, at 35°C) [Tabaldi 2006]; 0.24 mM for Zn2+ (with beta-glycerol phosphate as substrate, in 3.5 mM sodium azide, 2.5 mM calcium chloride, 100 mM citrate buffer, pH 5.5, at 35°C) [Tabaldi 2006]; 0.3 mM for Hg2+ (with diphosphate as substrate, in 3.5 mM sodium azide, 2.5 mM calcium chloride, 100 mM citrate buffer, pH 5.5, at 35°C) [Tabaldi 2006]
Source tissue in Cucumis sativus: seedling [Tabaldi 2006]
Names used in Cucumis sativus: orthophosphoric-monoester phosphohydrolase [Tabaldi 2006]

Protein in Candida albicans: studied in [Odds 1973]
Substrates and products in Candida albicans: p-nitrophenyl phosphate + H2O -> p-nitrophenol + phosphate [Odds 1973]
Inhibitors (-) in Candida albicans: arsenate [Odds 1973]; Cd2+ [Odds 1973]; Cu2+ [Odds 1973]; F- [Odds 1973]; Hg2+ [Odds 1973]; phosphate (competitive) [Odds 1973]
KM in Candida albicans: 0.33 mM for p-nitrophenyl phosphate [Odds 1973]
Specific activity in Candida albicans: 78.7 µmol/min/mg [Odds 1973]
Post-translational modification in Candida albicans: glycoprotein (mannoprotein with a hexose to protein ratio of 7:1) [Odds 1973]
Molecular weight in Candida albicans: 115000 Da (gel filtration) [Odds 1973]; 124300 Da (ultracentrifugation) [Odds 1973]
pH range in Candida albicans: 3-6 (pH 3.0: about 50% of maximal activity, pH 6.0: about 40% of maximal activity) [Odds 1973]
Thermal stability in Candida albicans: 37 °C (stable) [Odds 1973]; 70 °C (12 min, complete loss of activity) [Odds 1973]

Protein in Salmonella enterica: bifunctional class A2 enzyme [van Herk 2005]; serovar typhimurium LT2 [van Herk 2007]
Reaction and mechanism in Salmonella enterica: a phosphate monoester + H2O = an alcohol + phosphate (regioselective and stereospecific phosphorylation of diverse substrates by the acid phosphatase from Shigella flexneri and Salmonella enterica) [van Herk 2005]
Substrates and products in Salmonella enterica: substrate specificity, the enzyme dephosphorylates and also phosphorylates various cyclic and non-cyclic substrates, linear alcohols, and cyclic or aromatic alcohols, in a regioselective and stereospecific manner, overview [van Herk 2005]; O-phospho-DL-serine + H2O -> D-serine + phosphate [van Herk 2007]; O-phospho-DL-threonine + H2O -> L-threonine + phosphate [van Herk 2007]; p-nitrophenyl phosphate + H2O -> p-nitrophenol + phosphate [van Herk 2007]
Variants in Salmonella enterica: N151D (more effective in the formation of D-serine from O-phospho-DL-serine compared to the wild type enzyme) [van Herk 2007]; V78L (more effective in the formation of D-serine from O-phospho-DL-serine compared to the wild type enzyme) [van Herk 2007]
pH optimum in Salmonella enterica: 4-5.3 (assay at) [van Herk 2005]
pH range in Salmonella enterica: 3.9-5 [van Herk 2007]
Temperature optimum in Salmonella enterica: 30 °C (assay at) [van Herk 2005]
pH stability in Salmonella enterica: 3.3-6.25 (activity clearly diminishes at pH 6.25 and no activity is found at pH 3.3) [van Herk 2007]
Application in Salmonella enterica: synthesis (the enzyme is useful in preparative dephosphorylation of compounds, in preparative phosphorylation of glucose and related compounds, and in the phosphorylation of structurally different alcoholic substrates with diphosphate as cheap phosphate donor) [van Herk 2005]
Names used in Salmonella enterica: non-specific acid phosphatase [van Herk 2005]; PhoN-Se [van Herk 2005, van Herk 2007]

Protein in Beta vulgaris: several isozymes [Armienta-Aldana 2004]
Substrates and products in Beta vulgaris: 4-nitrophenyl phosphate + H2O -> 4-nitrophenol + phosphate (isozymes 1 and 2) [Armienta-Aldana 2004]; phospho-myelin basic protein + H2O -> myelin basic protein + phosphate (isozyme 2) [Armienta-Aldana 2004]
Inhibitors (-) in Beta vulgaris: Cu2+ (isozyme 1) [Armienta-Aldana 2004]; molybdate (isozyme 1) [Armienta-Aldana 2004]; okadaic acid (83% inhibition at 2 nM, isozyme 2) [Armienta-Aldana 2004]; vanadate (isozyme 1) [Armienta-Aldana 2004]; Zn2+ (isozyme 1) [Armienta-Aldana 2004]
Localisation in Beta vulgaris: plasma membrane (isozyme 1) [Armienta-Aldana 2004]; soluble (isozyme 2) [Armienta-Aldana 2004]
Source tissue in Beta vulgaris: root [Armienta-Aldana 2004]
Subunits in Beta vulgaris: x * 82000, isozyme 1, SDS-PAGE [Armienta-Aldana 2004]
Molecular weight in Beta vulgaris: 82000 Da (x * 82000, isozyme 1, SDS-PAGE) [Armienta-Aldana 2004]
pH optimum in Beta vulgaris: 5.4 (isozyme 1) [Armienta-Aldana 2004]
Purification in Beta vulgaris: partial purification of 2 isozymes from plasma membranes by octylglucoside extraction, and successive gel filtration, and anion exchange chromatography, isozyme 2 is probably only trapped inside the membrane vesicles, but is a soluble protein [Armienta-Aldana 2004]
Names used in Beta vulgaris: PP2A phosphatase (i.e. isozyme 2) [Armienta-Aldana 2004]

Protein in Burkholderia gladioli: studied in [Rombola 2014]
Substrates and products in Burkholderia gladioli: 4-nitrophenyl phosphate -> 4-nitrophenol + phosphate [Rombola 2014]
Inhibitors (-) in Burkholderia gladioli: 4-hydroxymercuribenzoate (1 mM, 5% residual activity) [Rombola 2014]; arsenate (1 mM, 14% residual activity) [Rombola 2014]; no inhibition by excess of substrate is observed. Not inhibitory: calcium, levamisole, sodium tartrate, EDTA, zinc, magnesium, cobalt, ouabain, oligomycin or pantoprazol [Rombola 2014]; phosphate (10 mM, 38% residual activity) [Rombola 2014]; vanadate (0.5 mM, 6% residual activity) [Rombola 2014]
KM in Burkholderia gladioli: enzyme displays cooperative kinetics with n = 1.3, Vm = 113.5 U/mg and K0.5 = 65 microM [Rombola 2014]
Specific activity in Burkholderia gladioli: 103.9 µmol/min/mg (pH 6.0, 37°C) [Rombola 2014]
Expression in Burkholderia gladioli: expression is strictly regulated, optimal expression at a concentration of 5 mM phosphate [Rombola 2014]
Localisation in Burkholderia gladioli: membrane [Rombola 2014]
pH range in Burkholderia gladioli: 6 [Rombola 2014]
Thermal stability in Burkholderia gladioli: 45 °C (membrane-bound enzyme, pH 6.0, stable for 6 h) [Rombola 2014]; 50 °C (half-life 23 h) [Rombola 2014]; 70 °C (half-life 5 min) [Rombola 2014]

Protein in Tatlockia micdadei: studied in [Saha 1985]
Natural substrates and products in Tatlockia micdadei: may play a role in virulence of Legionella micdadei [Saha 1985]
Substrates and products in Tatlockia micdadei: 4-methylumbelliferyl phosphate + H2O -> 4-methylumbelliferone + phosphate [Saha 1985]; ADP + H2O -> AMP + phosphate [Saha 1985]; O-phospho-L-Tyr + H2O -> Tyr + phosphate [Saha 1985]; O-phosphoserine + H2O -> Ser + phosphate [Saha 1985]; phosphopyruvate + H2O -> pyruvate + phosphate [Saha 1985]
KM in Tatlockia micdadei: 3.8 mM for 4-methylumbelliferyl phosphate (enzyme form ACP2) [Saha 1985]
Specific activity in Tatlockia micdadei: 0.63 µmol/min/mg (enzyme form ACP2) [Saha 1985]
Molecular weight in Tatlockia micdadei: 71000 Da (enzyme form ACP2, gel filtration) [Saha 1985]; 86000 Da (sucrose density gradient centrifugation) [Saha 1985]; 146000 Da (enzyme form ACP2, gel filtration) [Saha 1985]
pH optimum in Tatlockia micdadei: 6 (enzyme form ACP2) [Saha 1985]
Purification in Tatlockia micdadei: enzyme forms ACP1 and ACP2 [Saha 1985]

Protein in Drosophila melanogaster: studied in [Feigen 1980, Hollander 1971]
Substrates and products in Drosophila melanogaster: 1-naphthyl phosphate + H2O -> 1-naphthol + phosphate [Feigen 1980]; 4-nitrophenyl phosphate + H2O -> 4-nitrophenol + phosphate [Feigen 1980]
Inhibitors (-) in Drosophila melanogaster: F- [Feigen 1980, Hollander 1971]; phosphate [Feigen 1980, Hollander 1971]; Tartrate (inhibition by L(+)-tartrate, D(-) tartrate has no effect) [Feigen 1980]; Tartrate [Hollander 1971]
KM in Drosophila melanogaster: 0.068 mM for 4-nitrophenyl phosphate [Feigen 1980]; 0.079 mM for 1-naphthyl phosphate [Feigen 1980]
Specific activity in Drosophila melanogaster: 1030 µmol/min/mg [Feigen 1980]
Post-translational modification in Drosophila melanogaster: glycoprotein [Feigen 1980]
Subunits in Drosophila melanogaster: dimer (2 * 50000, SDS-PAGE) [Feigen 1980]
Molecular weight in Drosophila melanogaster: 50000 Da (2 * 50000, SDS-PAGE) [Feigen 1980]; 90000 Da (gel filtration) [Feigen 1980]

Protein in Periplaneta americana: studied in [Oliveira 2008]
Natural substrates and products in Periplaneta americana: AcP and cysteine protease cooperate to assure vitellin breakdown during early embryogenesis of Periplaneta americana [Oliveira 2008]
Substrates and products in Periplaneta americana: 4-nitrophenyl phosphate + H2O -> 4-nitrophenol + phosphate [Oliveira 2008]; phosphoserine + H2O -> serine + phosphate (using phosphoamino acids, phosphatase activity is shown to be directed only against phosphotyrosine at day 6 while at day 10 it is also active against phosphoserine) [Oliveira 2008]; phosphotyrosine + H2O -> tyrosine + phosphate (using phosphoamino acids, phosphatase activity is shown to be directed only against phosphotyrosine at day 6 while at day 10 it is also active against phosphoserine) [Oliveira 2008]
Inhibitors (-) in Periplaneta americana: Ammonium molybdate [Oliveira 2008]
Specific activity in Periplaneta americana: activity of AcP during early embryogenesis of Periplaneta americana is charcterized: AcP activity is first detected at day 6 and reaches a maximum level at day 10 of development [Oliveira 2008]
Source tissue in Periplaneta americana: egg (activity of AcP during early embryogenesis of Periplaneta americana is charcterized: AcP activity is first detected at day 6 and reaches a maximum level at day 10 of development) [Oliveira 2008]
pH optimum in Periplaneta americana: 5 (assay at) [Oliveira 2008]
Temperature optimum in Periplaneta americana: 44 °C (assay at) [Oliveira 2008]
Application in Periplaneta americana: molecular biology (AcP and cysteine protease cooperate to assure vitellin breakdown during early embryogenesis of Periplaneta americana) [Oliveira 2008]
Names used in Periplaneta americana: acid phosphatase [Oliveira 2008]; ACP [Oliveira 2008]

Protein in Pteromalus puparum: C1IC99 [Zhu 2008]
Substrates and products in Pteromalus puparum: 4-nitrophenyl phosphate + H2O -> 4-nitrophenol + phosphate [Zhu 2008]
Inhibitors (-) in Pteromalus puparum: NaF [Zhu 2008]
Localisation in Pteromalus puparum: nucleus (strong activity detected) [Zhu 2008]; secretory vesicle (strong activity detected) [Zhu 2008]
Source tissue in Pteromalus puparum: venom (expression of the acid phosphatase gene is observed to be regulated at different developmental stages by RT-PCR analysis as it is expressed immediately with low abundance after adult emergence, then increases to the high level at 2-4 days, followed by a drop to the low abundance after 4 days) [Zhu 2008]
Post-translational modification in Pteromalus puparum: proteolytic modification (enzyme contains a 23 residue N-terminal signal peptide) [Zhu 2008]
Molecular weight in Pteromalus puparum: 45900 Da (predicted from cDNA) [Zhu 2008]
pH optimum in Pteromalus puparum: 4.8 [Zhu 2008]
pH range in Pteromalus puparum: 4.6-5.6 (pH 4.6: about 50% of maximal activity, pH 5.6: about 50% of maximal activity) [Zhu 2008]
Temperature optimum in Pteromalus puparum: 45 °C [Zhu 2008]
Temperature range in Pteromalus puparum: 40-50 °C (40°C: about 80% of maximal activity, 50°C: about 80% of maximal activity) [Zhu 2008]
Names used in Pteromalus puparum: acid phosphatase [Zhu 2008]

Protein in Paracoccus denitrificans: studied in [Egi 1977]
Substrates and products in Paracoccus denitrificans: ADP + H2O -> AMP + phosphate [Egi 1977]; AMP + H2O -> adenosine + phosphate [Egi 1977]; ATP + H2O -> ADP + phosphate [Egi 1977]; p-nitrophenyl phosphate + H2O -> p-nitrophenol + phosphate [Egi 1977]
Inhibitors (-) in Paracoccus denitrificans: phosphate [Egi 1977]
KM in Paracoccus denitrificans: 1.3 mM for p-nitrophenyl phosphate [Egi 1977]
Specific activity in Paracoccus denitrificans: 1.61 µmol/min/mg [Egi 1977]
Molecular weight in Paracoccus denitrificans: 67000 Da (gel filtration) [Egi 1977]
pH optimum in Paracoccus denitrificans: 5.5 [Egi 1977]
Temperature optimum in Paracoccus denitrificans: 40 °C [Egi 1977]
Thermal stability in Paracoccus denitrificans: 45 °C (5 min, 50% loss of activity) [Egi 1977]

Protein in Trypanosoma brucei: studied in [Schell 1990]
Substrates and products in Trypanosoma brucei: p-nitrophenyl phosphate + H2O -> p-nitrophenol + phosphate [Schell 1990]
Inhibitors (-) in Trypanosoma brucei: Tartrate (one membrane-bound enzyme is sensitive the other is resistant) [Schell 1990]
KM in Trypanosoma brucei: 0.2 mM for p-nitrophenyl phosphate (tartrate-sensitive enzyme) [Schell 1990]
Specific activity in Trypanosoma brucei: 43.4 µmol/min/mg (tartrate-sensitive enzyme) [Schell 1990]
Localisation in Trypanosoma brucei: flagellar pocket [Schell 1990]; membrane (at least 2 membrane-bound enzymes) [Schell 1990]
Source tissue in Trypanosoma brucei: bloodstream form [Schell 1990]
Post-translational modification in Trypanosoma brucei: glycoprotein [Schell 1990]
Subunits in Trypanosoma brucei: x * 70000, tartrate-sensitive enzyme, SDS-PAGE [Schell 1990]
Molecular weight in Trypanosoma brucei: 70000 Da (x * 70000, tartrate-sensitive enzyme, SDS-PAGE) [Schell 1990]
pH optimum in Trypanosoma brucei: 5 (tartrate-sensitive enzyme) [Schell 1990]

References:
[Saha 1985] Saha, A.K.; Dowling, J.N.; LaMarco, K.L.; Das, S.; Remaley, A.T.; Olomu, N.; Pope, M.T.; Glew, R.H. Properties of an acid phosphatase from Legionella micdadei which blocks superoxide anion production by human neutrophils (1985), Arch. Biochem. Biophys., 243, 150-160.
[Feigen 1980] Feigen, M.I.; Johns, M.A.; Postlethwait, J.H.; Sederoff, R.R. Purification and characterization of acid phosphatase-1 from Drosophila melanogaster (1980), J. Biol. Chem., 255, 10338-10343.
[Egi 1977] Egi, Y.; Kawasaki, T. Purification and properties of an acid phosphatase of Micrococcus denitrificans distinct from thiamine phosphate phosphatase (1977), J. Biochem., 82, 307-309.
[Hollander 1971] Hollander, V.P. Acid phosphatases (1971), The Enzymes, 3rd Ed. (Boyer, P. D. , ed. ), 4, 449-498.
[Horgen 1974] Horgen, I.A.; Horgen, P.A.; O'Day, D.H. Purification and properties of acid phosphatase I from the cellular slime mold Polysphondylium pallidum (1974), Can. J. Biochem., 52, 126-136.
[Odds 1973] Odds, F.C.; Hierholzer, J.C. Purification and properties of a glycoprotein acid phosphatase from Candida albicans (1973), J. Bacteriol., 114, 257-266.
[Schell 1990] Schell, D.; Stierhof, Y.D.; Overath, P. Purification and characterization of a tartrate-sensitive acid phosphatase of Trypanosoma brucei (1990), FEBS Lett., 271, 67-70.
[Yenigün 2003] Yenigün, B.; Güvenilir, Y. Partial purification and kinetic characterization of acid phosphatase from garlic seedling (2003), Appl. Biochem. Biotechnol., 105 -108, 677-687.
[van Herk 2005] van Herk, T.; Hartog, A.F.; van der Burg, A.M.; Wever, R. Regioselective phosphorylation of carbohydrates and various alcohols by bacterial acid phosphatases; probing the substrate specificity of the enzyme from Shigella flexneri (2005), Adv. Synth. Catal., 347, 1155-1162.
[Armienta-Aldana 2004] Armienta-Aldana, E.; De La Vara, L.E.G. Acid phosphatases from beet root (Beta vulgaris) plasma membranes (2004), Physiol. Plant., 121, 223-230.
[van Herk 2007] van Herk, T.; Hartog, A.F.; Ruijssenaars, H.J.; Kerkman, R.; Schoemaker, H.E.; Wever, R. Optimization of the kinetic resolution of the DL-phosphomonoesters of threonine and serine by random mutagenesis of the acid phosphatase from Salmonella enterica (2007), Adv. Synth. Catal., 349, 1349-1352.
[Tabaldi 2006] Tabaldi, L.A.; Ruppenthal, R.; Cargnelutti, D.; Morsch, V.M.; Pereira, L.B.; Schetinger, M.R. Effects of metal elements on acid phosphatase activity in cucumber (Cucumis sativus L.) seedlings (2006), Environ. Exp. Bot., 59, 43-48.
[Hoopman 2008] Hoopman, T.C.; Wang, W.; Brautigam, C.A.; Sedillo, J.L.; Reilly, T.J.; Hansen, E.J. Moraxella catarrhalis synthesizes an autotransporter that is an acid phosphatase (2008), J. Bacteriol., 190, 1459-1472.
[Oliveira 2008] Oliveira, D.M.; Ramos, I.B.; Reis, F.C.; Lima, A.P.; Machado, E.A. Interplay between acid phosphatase and cysteine proteases in mediating vitellin degradation during early embryogenesis of Periplaneta americana (2008), J. Insect Physiol., 54, 883-891.
[Zhu 2008] Zhu, J.Y.; Ye, G.Y.; Hu, C. Molecular cloning and characterization of acid phosphatase in venom of the endoparasitoid wasp Pteromalus puparum (Hymenoptera: Pteromalidae) (2008), Toxicon, 51, 1391-1399.
[Zhang 2010] Zhang, G.Q.; Dong, X.F.; Wang, Z.H.; Zhang, Q.; Wang, H.X.; Tong, J.M. Purification, characterization, and cloning of a novel phytase with low pH optimum and strong proteolysis resistance from Aspergillus ficuum NTG-23 (2010), Biores. Technol., 101, 4125-4131.
[Singh 2011a] Singh, S.; Luthra, P. Identification, characterization and partial purification of acid phosphatase from cotyledons of Psoralea corylifolia L (2011), Am. J. Plant Physiol., 6, 228-241.
[Asaduzzaman 2011] Asaduzzaman, A.; Habibur Rahman, M.; Yeasmin, T. Purification and characterization of acid phosphatase from a germinating black gram (Vigna mungo L.) seedling (2011), Arch. Biol. Sci., 63, 747-756.
[Rombola 2014] Rombola, T.; Pedrinho, E.; De Macedo Lemos, E.; Gonsalves, A.; Dos Santos, L.; Pizauro, J. Identification and enzymatic characterization of acid phosphatase from Burkholderia gladioli (2014), BMC Res. Notes, 7, 221.
[Zhang 2013] Zhang, G.Q.; Chen, Q.J.; Sun, J.; Wang, H.X.; Han, C.H. Purification and characterization of a novel acid phosphatase from the split gill mushroom Schizophyllum commune (2013), J. Basic Microbiol., 53, 868-875.
[Zhang 2017] Zhang, X.; Yang, S.; Li, X.; Zhu, P.; Xie, E.; Li, Z. Expression, purification, and characterization of a novel acid phosphatase that displays protein tyrosine phosphatases activity from Metarhizium anisopliae strain CQMa102 (2017), Biosci. Biotechnol. Biochem., 81, 2292-2300 .
[Nawel 2018] Nawel, N.; Samira, M.; Issam, S.; Mokhtar, L. In vitro properties of acid phosphatase from lettuce seedlings (2018), Res. J. Chem. Environ., 22, 68-72 .